beta-Alanine metabolism (pathway)

ModelSEED model template for Gram-negative bacteria, version 7. Each reaction is followed by the functional roles that bring it into a model.

L-Aspartate + H+ => CO2 + beta-Alanine (rxn00346; conditional)
  requires: Aspartate 1-decarboxylase (EC 4.1.1.11)
ATP + L-Lysine + beta-Alanine => PPi + AMP + 2 H+ + beta-Alanyl-L-lysine (rxn00659; conditional)
H2O + beta-Alanyl-L-lysine <=> L-Lysine + beta-Alanine (rxn00660; conditional)
ATP + L-Arginine + beta-Alanine => PPi + AMP + 2 H+ + beta-Alanyl-L-arginine (rxn00661; conditional)
H2O + beta-Alanyl-L-arginine <=> L-Arginine + beta-Alanine (rxn02766; conditional)
ATP + beta-Alanine + L-Histidine => PPi + AMP + 2 H+ + Carnosine (rxn00864; conditional)
H2O + Carnosine <=> beta-Alanine + L-Histidine (rxn00865; conditional)
ATP + beta-Alanine + Pantoate => PPi + AMP + 2 H+ + PAN (rxn01791; conditional)
  requires: Pantoate--beta-alanine ligase (EC 6.3.2.1) OR Pantoate--beta-alanine ligase-like protein
H2O + N-Acetyl-beta-alanine <=> Acetate + beta-Alanine (rxn00658; conditional)
ATP + beta-Alanine + 1-Methylhistidine => PPi + AMP + 2 H+ + Anserine (rxn02352; conditional)
H2O + Anserine <=> beta-Alanine + 1-Methylhistidine (rxn02353; conditional)
FAD + 2 H+ + Propionyl-CoA <=> Acrylyl-CoA + FADH2 (rxn00673; conditional)
  requires: acyl-CoA dehydrogenase (EC 1.3.99.3)
H2O + NAD + 3-Oxopropanoate <=> NADH + 2 H+ + Malonate (rxn01172; conditional)
H2O + NADP + 3-Oxopropanoate <=> NADPH + 2 H+ + Malonate (rxn01173; conditional)
H2O + O2 + 1,3-Propanediamine => NH3 + H2O2 + 3-Aminopropanal (rxn02250; conditional)
NADH + 2 H+ + beta-Alanine <=> H2O + NAD + 3-Aminopropanal (rxn00653; conditional)
  requires: Aldehyde dehydrogenase (EC 1.2.1.3)